# capsanthin/capsorubin synthase
KEGG ortholog K14593
Symbol: CCS1
EC: 5.3.99.8

Reactions catalysed:
Violaxanthin <=> Capsorubin (R07320)
Antheraxanthin <=> Capsanthin (R07321)

Pathways:
Carotenoid biosynthesis (map00906)
Biosynthesis of secondary metabolites (map01110)

Functional classification:
Enzymes > 5. Isomerases > 5.3  Intramolecular oxidoreductases > 5.3.99  Other intramolecular oxidoreductases > 5.3.99.8  capsanthin/capsorubin synthase

Cross-references:
GO: 0034019

References:
Deruere J et al. Structure and expression of two plant genes encoding chromoplast-specific proteins: occurrence of partially spliced transcripts. Biochem Biophys Res Commun 199:1144-50 (1994) PMID:8147854
Xu CJ et al. [Molecular cloning of full length capsanthin/capsorubin synthase homologous gene from orange (Citrus sinensis)]. Shi Yan Sheng Wu Xue Bao 34:147-50 (2001) PMID:12549109
